CDC42SE2: innate immunity interactions
Curated in InnateDB. Organism: Homo sapiens.

CDC42SE2 interacts with ELAVL1 (physical association; CDC42SE2 rna). anti bait coimmunoprecipitation, epithelial cell, cervical cancer cell line, PMID 19322201